Left side:
- (5R)-5-hydroxy-L-lysyl-[collagen]: GENERIC:12752; reactive part (5R)-5-hydroxy-L-lysine residue (CHEBI:133442)
- L-methionyl-[collagen]: GENERIC:16949; reactive part L-methionine residue (CHEBI:16044)
- H2O2 [hydrogen peroxide]: CHEBI:16240; formula H2O2, charge 0; SMILES OO
Right side:
- [collagen]-(5R)-5-hydroxy-L-lysyl-N-S-L-methionyl-[collagen]: GENERIC:16950; reactive part S-[(5R)-5-hydroxy-L-lysyl]-L-methionine sulfilimine residue (CHEBI:166866)
- H(+) [hydron]: CHEBI:15378; formula H, charge 1; SMILES [H+]
- 2 x H2O [water]: CHEBI:15377; formula H2O, charge 0; SMILES O
Reaction SMILES (left to right): *N[C@@H](CC[C@@H](O)C[NH3+])C(*)=O.*N[C@@H](CCSC)C(*)=O.[H]OO[H]>>*N[C@@H](CC[C@@H](O)C/N=S(\C)CC[C@H](N*)C(*)=O)C(*)=O.[H]O[H].[H]O[H].[H+]
Status: approved, chemically balanced.

Enzymes curated in Swiss-Prot (2 proteins, 2 organisms):
- Drosophila melanogaster (Fruit fly): Pxn, Peroxidasin (Q9VZZ4; physiological direction left-to-right; experimental; PMID:22842973)
- Mus musculus (Mouse): Pxdn, Peroxidasin homolog (Q3UQ28; experimental; PMID:22842973)

Literature: PMID:22842973

These participants make up RHEA:66008: (5R)-5-hydroxy-L-lysyl-[collagen] + L-methionyl-[collagen] + H2O2 = [collagen]-(5R)-5-hydroxy-L-lysyl-N-S-L-methionyl-[collagen] + 2 H2O + H(+)
Comment: Multi-step reaction: RHEA:66016 and RHEA:66012
